Pemirolast Drug Metabolism Action Pathway (PW144988)

Organism: Homo sapiens
Category: Drug Action

Compounds and other labels in the diagram:
Pemirolast